A KEGG ortholog group

[Reactions catalysed]
  Ubiquinol + Acceptor <=> Ubiquinone + Reduced acceptor (R02166)

[Pathways]
  Oxidative phosphorylation

[Functional classification]
  Enzymes > 1. Oxidoreductases > 1.6  Acting on NADH or NADPH > 1.6.5  With a quinone or similar compound as acceptor > 1.6.5.3  NADH:ubiquinone reductase (H+-translocating)

The ortholog described above: NADH dehydrogenase
KEGG ortholog K00329
EC: 1.6.5.3

[Cross-references]
  GO:
